Organism: Mus musculus
Source: CORUM 5.0

Subunits:
Dgcr8
Drosha
Folr1

Complex: Folr1-Dgcr8-Drosha complex